Reaction: Malonyl-CoA + Quercetin 3-O-glucoside <-> Coenzyme A + Quercetin 3-O-(6-O-malonyl-beta-D-glucoside) (SABIO-RK)